Targets of RCO1
Saccharomyces cerevisiae S288C, Saccharomyces Genome Database

Regulator gene: YMR075W, Rco1p

Activated targets (3):
- NDT80 (YHR124W), transcription factor NDT80: meiotic cell cycle; mitotic cell cycle
- IME2 (YJL106W), protein kinase IME2: meiotic cell cycle; mitotic cell cycle
- IME1 (YJR094C), transcription factor IME1: meiotic cell cycle; mitotic cell cycle
